Kinetic measurements of one enzymatic reaction
Mycobacterium tuberculosis: pantoate---beta-alanine ligase (EC 6.3.2.1), panC (P9WIL5). Source: Steady-State and Pre-Steady-State Kinetic Analysis of Mycobacterium tuberculosis Pantothenate Synthetase (PMID 11669627).
  - forward direction; rate law Ping Pong Bi Bi; recombinant; pH 7.8, 25 °C; concentration(ATP) 0.01 M, kcat/Km(Carbamate) 0.97 M^-1 s^-1, Km(Carbamate) 0.036 ± 0.013 M, kcat 0.035 ± 0.0005 s^-1, concentration((R)-Pantoate) 0.005 M

Reaction: ATP + (R)-Pantoate + Carbamate <-> Diphosphate + AMP + Pantoylcarbamate (SABIO-RK)